# L-ribulose-5-phosphate 4-epimerase ulaF (ulaF, b4198, UniProt P39306); also called L-ascorbate utilization protein F, Phosphoribulose isomerase

Organism: Escherichia coli K-12 MG1655
EC: 5.1.3.4
General function: Involved in metal ion binding
Specific function: Catalyzes the isomerization of L-ribulose 5-phosphate to D-xylulose 5-phosphate. Is involved in the anaerobic L-ascorbate utilization

## Reactions
L-ribulose 5-phosphate => Xylulose 5-phosphate

## Pathways
Ascorbate and aldarate metabolism (ec00053); Metabolic pathways (eco01100); Microbial metabolism in diverse environments (ec01120); Pentose and glucuronate interconversions (ec00040)

## Metabolites
L-ribulose 5-phosphate; L-Ribulose 5-phosphate; Xylulose 5-phosphate

## Gene Ontology
Function: binding; cation binding; ion binding; metal ion binding

## References
PMID 9278503, PMID 7610040, PMID 12374842, PMID 14996803, PMID 16738553, PMID 11741871